Ribosome-associated complex
Type: complex
Organism: Homo sapiens
Identifier: SIGNOR-C654
Members: DNAJC2, HSPA14

Curated causal relations that act on it:
1. DNAJC2 (DnaJ homolog subfamily C member 2) is a component of Ribosome-associated complex (complex).
  Evidence (PMID 16002468; Homo sapiens): The chaperones MPP11 and Hsp70L1 form the mammalian ribosome-associated complex. Here, we report that MPP11 is localized to the cytosol and associates with ribosomes. Purification of MPP11 revealed that it forms a stable complex with Hsp70L1, a distantly related homolog of Ssz1p.
2. HSPA14 (Heat shock 70 kDa protein 14) is a component of Ribosome-associated complex (complex).
  Evidence (PMID 16002468; Homo sapiens): The chaperones MPP11 and Hsp70L1 form the mammalian ribosome-associated complex